rnu6atac (ZFIN:ZDB-NCRNAG-170717-3)
GO-CAM causal activity model. Organism: Danio rerio.

Annotated activities:
- ZDB-NCRNAG-170717-3 acts causally upstream of or within mRNA splicing, via spliceosome [mutant phenotype: PMID 18022366]
Other statements:
- ZDB-NCRNAG-170717-3 (located in cytoplasm) [direct assay: PMID 18022366]
- ZDB-NCRNAG-170717-3 (located in nuclear outer membrane) [direct assay: PMID 18022366]